The Phosphotransferase System HPr (HPr) Family (TC 8.A.8)
=========================================================

Transporter Classification Database family. Class 8: Accessory Factors Involved in Transport; subclass 8.A: Auxiliary transport proteins.

The HPr family consists of bacterial proteins, all of which function as phosphoryl transfer proteins. They are energy-coupling constituents of the phosphotransferase system (PTS) (TC #4.A.1-4.A.7) which catalyzes sugar uptake via a group translocation mechanism. HPr proteins are not known to be homologous to any non-PTS proteins. The E. coli genome encodes five HPr paralogues. The functions of several of these proteins are known. They function in PTS-related regulatory capacities.